Complex: ESR1-SVIL complex
Species: Homo sapiens
Database: CORUM
Description: Survillin (SVIL)-modulated transcriptional activities of the estrogen receptor-alpha (ESR1) were shown by a ESR1 reporter gene assay.
Functions: nucleus; cellular response to hormone stimulus; response to estrogen; positive regulation of DNA-templated transcription
Drugs: Using luciferase reporter gene experiments in COS-1 cells, it was shown that estradiol (E2) the increases transactivation activity of the ESR1-SVIL complex (PMID: 11792840).
Cell line: COS-1 cells
Purification: two hybrid; luminiscence technology
Reference: PMID 11792840

Subunits (2):
- ESR1 (estrogen receptor 1): Estrogen receptor
- SVIL (supervillin): Supervillin
